Pathway: N(7)-methylguanine-tRNA biosynthesis
Organism: Pseudomonas putida (strain ATCC 700007 / DSM 6899 / JCM 31910 / BCRC 17059 / LMG 24140 / F1)

Class: tRNA modification

Member: tRNA (guanine-N(7)-)-methyltransferase, gene trmB (Pput_4976), UniProt A5WAD6, EC 2.1.1.33
  guanosine(46) in tRNA + S-adenosyl-L-methionine = N(7)-methylguanosine(46) in tRNA + S-adenosyl-L-homocysteine [RHEA:42708]
  Evidence for the pathway: by sequence model
